Organism: Rhodopirellula baltica (strain DSM 10527 / NCIMB 13988 / SH1)

Sub-pathway: sn-glycerol 3-phosphate from glycerol
Step 1 of 1: Glycerol kinase, gene glpK (RB3762), UniProt Q7UTP4, EC 2.7.1.30
  glycerol + ATP = sn-glycerol 3-phosphate + ADP + H(+) [RHEA:21644]
  Regulation: Inhibited by fructose 1,6-bisphosphate (FBP).
  Function: Key enzyme in the regulation of glycerol uptake and metabolism. Catalyzes the phosphorylation of glycerol to yield sn-glycerol 3-phosphate.
  Evidence for the pathway: by sequence model

Pathway: glycerol degradation via glycerol kinase pathway (polyol metabolism) in Rhodopirellula baltica (strain DSM 10527 / NCIMB 13988 / SH1).
